7,8-dihydroneopterin triphosphate biosynthesis in Leptospira interrogans serogroup Icterohaemorrhagiae serovar copenhageni (strain Fiocruz L1-130)

Class: Cofactor biosynthesis

Sub-pathway: 7,8-dihydroneopterin triphosphate from GTP
Step 1 of 1: GTP cyclohydrolase 1, gene folE (LIC_13405), UniProt Q72LY8, EC 3.5.4.16
  GTP + H2O = 7,8-dihydroneopterin 3'-triphosphate + formate + H(+) [RHEA:17473]
  Evidence for the pathway: by sequence model
